Pathway figure: Endoplasmic reticulum secretory pathway: Potential target against SARS-CoV-2
Paper: Endoplasmic reticulum secretory pathway: Potential target against SARS-CoV-2. Maarisha Upadhyay, et al. Virus Res. 2022 Oct 15;320:198897-198897. PMC9387115, F1

Caption: Representation of SARS-CoV-2 viral lifecycle and potential drug targets. 1. Binding of coronavirus to cellular receptors such as ACE-2 with host factors (such as TMPRSS2) promote viral entry via membrane fusion and endocytosis. 2. Translation of the viral RNA (polypeptide). 3. Autoproteolysis and co-translational cleavage of polypeptide to generate nsps. 4. (-Sense) subgenomic transcription and RNA replication. 5. (+sense) subgenomic transcription and RNA replication. 6. Translation of subgenomic mRNA into structural and accessory proteins. 7. Nucleocapsid buds into ERGIC studded with S, E, and M proteins. 8, 9. Finally, virions are secreted from the infected cell by exocytosis. Key compounds targeting steps that are attractive therapeutic targets are coloured in orange. ACE2, angiotensin-converting enzyme 2; nsp, non-structural proteins; S protein, spike protein; E protein, envelope protein; M protein, membrane protein; and TMPRSS2, type 2 transmembrane serine protease. Thapsigargin, a non-competitive inhibitor of the sarco/endoplasmic reticulum Ca2+ ATPase (SERCA), blocks the ability of the cell to pump calcium into the sarcoplasmic and endoplasmic reticulum and causes activation of UPR. Paroxetine, Parthenolide, Sertraline, and Spiperone are FDA-approved drugs that compromise ER architecture. Thapsigargin, Paroxetine, Parthenolide, Sertraline, and Spiperone are ERS pathway inhibitors and inhibit steps 4–7.
